Roxarsone
Homo sapiens, Comparative Toxicogenomics Database, MeSH D012406

Roxarsone results in decreased expression of mRNA:
- ANGPT1, CNMD, CXCL9, FHDC1, LEP, PLG (PMID 18414637)

Roxarsone results in increased expression of mRNA:
- HGF (PMID 18414637)
- MMP9 (PMID 22952646)

Roxarsone results in increased secretion of protein:
- ENPP2 (PMID 22952646)

Roxarsone results in increased expression of protein:
- MMP9 (PMID 22952646)

Interactions in context:
- Roxarsone results in increased phosphorylation of and results in increased activity of NOS3 protein (PMID 18414637)
